Organism: Homo sapiens
Category: Protein Pathway / Immunological; Gene Regulatory; Cytokine Signaling; Cytoskeletal Signaling; Kinase Signaling; Cellular Response

## Description
Lysophosphatidic acid (LPA) is a water-soluble phospholipid derivative and a potent signalling molecule that binds to six known lysophosphatidic acid receptors (LPARs), named LPA1-LPA6. All six receptors belong to the G protein-coupled receptor (GPCR) superfamily which initiates intracellular signalling cascades via four G protein classes differentiated by their α subunit type: Gαs, Gαi/o, Gαq/11, Gα12/13. GPCRs mediate a wide range of biological processes, including cell survival, proliferation, migration, and differentiation, vascular regulation, and cytokine release. Due to LPA's physiological importance, abnormal LPA signalling likely contributes to the pathophysiology of many diseases. LPA biosynthesis proceeds through two major pathways: (1) the conversion of lysophospholipids (e.g. LPC, LPE, LPS) into LPA via autotaxin (ATX/Enpp2) and (2) the conversion of phosphatidic acid (PA) into LPA via phospholipase A1 or A2 (PLA1/PLA2). The binding of LPA to an LPAR allosterically activates the heterotrimeric G protein by exchanging GDP for GTP at the G protein's alpha subunit. This results in the dissociation of a Gα-GTP monomer and a Gβγ dimer from the receptor which allows both complexes to begin signalling cascades via downstream effectors. LPA1 signalling has been implicated in important processes such as cell survival, proliferation, adhesion, migration, immune function, and myelination. This receptor can couple with the G proteins Gαi/o, Gαq/11, and Gα12/13. The Gαi/o subunit inhibits the enzyme adenylyl cyclase (AC) which catalyzes the production of the important secondary messenger 3',5'-cyclic AMP (cAMP) from adenosine triphosphate (ATP). Other downstream effectors of Gαi/o include the MAPK/ERK pathway, the PI3K/Akt pathway, and P13K/Rac signalling. The Gαq/11 subunit activates phospholipase C (PLC) which cleaves the membrane lipid phosphatidylinositol 4,5-bisphosphate (PIP2) into the secondary messengers inositol 1,4,5-trisphosphate (IP3) and diacylglycerol (DAG). IP3 diffuses through the cytoplasm to the ER and binds to the inositol 1,4,5-trisphosphate (Ins3P) receptor, releasing calcium from the endoplasmic reticulum into the cytoplasm. Both calcium and DAG activate the kinase activity of protein kinase C beta (PKC). Among many other functions, PKC activates NF-κB. This leads to increased antigen presentation and increased expression of pro-inflammatory cytokines, cell adhesion molecules, and chemotactic factors. The Gα12/13 subunit regulates cell motility and cytoskeletal remodelling by activating the Rho/ROCK and Rho/SRF pathways.

## Steps
1. Transport: Calcium [Endoplasmic Reticulum] => Calcium [Cytoplasm]; transporter: Inositol 1,4,5-trisphosphate receptor type 1 (ITPR1)
2. Adenosine triphosphate => cAMP + Pyrophosphate; catalyst: Adenylate cyclase type 1 (ADCY1); EC 4.6.1.1; in Cytoplasm
3. Gα_Guanosine diphosphate_Gβγ (Homo sapiens)_Lysophosphatidic acid receptor 4 (Homo sapiens) (LPAR4, GNB1, GNG2) => Lysophosphatidic acid_Lysophosphatidic acid receptor 4 (Homo sapiens) (LPAR4) + Guanosine triphosphate_Gα + Gβγ (GNB1, GNG2); in Cell Membrane
4. Water + phosphatidylinositol 4,5-bisphosphate => 1,2-diacyl-sn-glycerol + Inositol 1,4,5-trisphosphate; catalyst: 1-phosphatidylinositol 4,5-bisphosphate phosphodiesterase beta-1 (PLCB1); in Cell Membrane

## Regulation
[Guanosine triphosphate:Gαi/o] inhibits (-) Adenylyl cyclase
Ras activates (+) RAF
[Guanosine triphosphate:Gαi/o] activates (+) PI3K
[Guanosine triphosphate:Gαi/o] activates (+) Ras
MEK activates (+) MAPK
RAC-alpha serine/threonine-protein kinase (AKT1) activates (+) NF-κB
RAF activates (+) MEK
PI3K activates (+) RAC-alpha serine/threonine-protein kinase (AKT1)
[Guanosine triphosphate:Gα12/13] activates (+) Rho
PI3K activates (+) Rac
Rho activates (+) Serum response factor (SRF)
[Guanosine triphosphate:Gαq/11] activates (+) PLC
Rho activates (+) Rho-associated protein kinase 1 (ROCK1)
Calcium activates (+) PKC
1,2-Diacyl-sn-glycerol activates (+) PKC
Rho-associated protein kinase 1 (ROCK1) activates (+) NF-κB
PKC activates (+) NF-κB
Gαs activates (+) Adenylyl cyclase
Lysophosphatidic acid activates (+) [Gα:Guanosine diphosphate:Gβγ:Lysophosphatidic acid receptor 4]
Inositol 1,4,5-trisphosphate activates (+) Inositol 1,4,5-trisphosphate receptor type 1 (ITPR1)

## Linked pathways
Phospholipid Biosynthesis (SMP0000025) via Lysophosphatidic acid

## Proteins
Gβ (GNB1, P62873); Ras; RAF; MEK; MAPK; Serum response factor (SRF, P11831); Guanine nucleotide-binding protein G(s) subunit alpha isoforms XLas (GNAS, Q5JWF2); Lysophosphatidic acid receptor 4 (LPAR4, Q99677); Gγ (GNG2, P59768); Rho-associated protein kinase 1 (ROCK1, Q13464); Inositol 1,4,5-trisphosphate receptor type 1 (ITPR1, Q14643); Adenylate cyclase type 1 (ADCY1, Q08828); RAC-alpha serine/threonine-protein kinase (AKT1, P31749); 1-phosphatidylinositol 4,5-bisphosphate phosphodiesterase beta-1 (PLCB1, Q9NQ66); PI3K; NF-κB; Rac; Rho; PLC; PKC; Gα; Gαi/o; Gαq/11; Gα12/13; Adenylyl cyclase

## Metabolites
1,2-diacyl-sn-glycerol; Adenosine triphosphate; Calcium; Guanosine diphosphate; Guanosine triphosphate; Inositol 1,4,5-trisphosphate; Lysophosphatidic acid; Pyrophosphate; Water; cAMP; phosphatidylinositol 4,5-bisphosphate

## References
PMID 25593637, PMID 26594106, PMID 20055701, PMID 24643338, PMID 24482543, PMID 12853948, PMID 12690205, PMID 11118617

Pathway: Lysophosphatidic Acid LPA4 Signalling (SMP0063756, PW064746)